sesterfisherol synthase
Rhea reaction RHEA:54068

Enzyme classification: EC 4.2.3.176, sesterfisherol synthase
Equation: (2E,6E,10E,14E)-geranylfarnesyl diphosphate + H2O = sesterfisherol + diphosphate
Left side:
- (2E,6E,10E,14E)-geranylfarnesyl diphosphate [all-trans-pentaprenyl diphosphate(3−)]: CHEBI:57907; formula C25H41O7P2, charge -3; SMILES CC(C)=CCC/C(C)=C/CC/C(C)=C/CC/C(C)=C/CC/C(C)=C/COP(=O)([O-])OP(=O)([O-])[O-]
- H2O [water]: CHEBI:15377; formula H2O, charge 0; SMILES O
Right side:
- sesterfisherol: CHEBI:138046; formula C25H42O, charge 0; SMILES C/C1=C2\CC[C@@H](C)[C@@H]2CC[C@H](C)[C@H]2C[C@@]3(C)CC[C@H](C(C)C)[C@@H]3C[C@]12O
- diphosphate [diphosphate(3−)]: CHEBI:33019; formula HO7P2, charge -3; SMILES O=P([O-])([O-])OP(=O)([O-])O
Reaction SMILES (left to right): CC(C)=CCC/C(C)=C/CC/C(C)=C/CC/C(C)=C/CC/C(C)=C/COP(=O)([O-])OP(=O)([O-])[O-].[H]O[H]>>[H][C@@]12C[C@]3(O)/C(C)=C4/CC[C@@H](C)[C@]4([H])CC[C@H](C)[C@@]3([H])C[C@@]1(C)CC[C@@H]2C(C)C.O=P([O-])([O-])OP(=O)([O-])O
Status: approved, chemically balanced.
Cross-references: MetaCyc RXN-18855; KEGG R11841

Enzymes curated in Swiss-Prot (1 proteins, 1 organisms):
- Aspergillus fischeri (strain ATCC 1020 / DSM 3700 / CBS 544.65 / FGSC A1164 / JCM 1740 / NRRL 181 / WB 181) (Neosartorya fischeri): NfSS, Sesterfisherol synthase (A1DN30; physiological direction left-to-right; experimental; PMID:26332841, PMID:29410538)

Literature: PMID:26332841
